Unfortunately, the reported synthesis of 4 was extremely inefficient, thus creating a major obstacle to developing a comprehensive structure–activity relationship (SAR) for this series
PMC5777139
